Possible Homo sapiens genes, matched automatically to the figure's text: UHMK1, MAPK1, FGF2, MAPK3, CDC25A

Caption: Schematic comparison of human and rabbit CECs cell proliferation pathway stimulated by FGF-2. ERK1/2 pathway activated by PI 3-kinase increase cell proliferation through phosphorylation of p27 at both Ser10 and Thr187 residues in response to FGF-2 stimulation in hCECs. In contrast, parallel ERK1/2 and PI 3-kinase pathways induced by FGF-2 increase cell proliferation in rCECs.
Paper: Human Corneal Endothelial Cells Employ Phosphorylation of p27Kip1 at Both Ser10 and Thr187 Sites for FGF-2-Mediated Cell Proliferation via PI 3-Kinase. Jeong Goo Lee, et al. Invest Ophthalmol Vis Sci. 2011 Oct;52(11):8216-8223. PMC3208027, F7
Pathway figure: Schematic comparison of human and rabbit CECs cell proliferation pathway stimulated by FGF-2
